iDPM21RW: Model of Dolosigranulum pigrum 83VPs KB5 (BioModels MODEL2012220003): Carbon fixation in photosynthetic organisms - general
Organism: Dolosigranulum pigrum
8 reactions and 8 genes.

1. Fructose-bisphosphate aldolase, EC 4.1.2.13
   D-Fructose 1,6-bisphosphate ⇌ Dihydroxyacetone phosphate + Glyceraldehyde 3-phosphate  (cytosol)
   Genes: WP_004634719.1 or WP_004634742.1

2. Sedoheptulose 1,7-bisphosphate D-glyceraldehyde-3-phosphate-lyase, EC 4.1.2.13, 4.1.2.-
   Sedoheptulose 1,7-bisphosphate ⇌ Dihydroxyacetone phosphate + D-Erythrose 4-phosphate  (cytosol)
   Genes: WP_004634719.1

3. Triose-phosphate isomerase, EC 5.3.1.1
   Dihydroxyacetone phosphate ⇌ Glyceraldehyde 3-phosphate  (cytosol)
   Genes: WP_077863339.1 or WP_143333117.1

4. Glyceraldehyde-3-phosphate dehydrogenase, EC 1.2.1.59, 1.2.1.12
   Glyceraldehyde 3-phosphate + NAD+ + Phosphate ⇌ 3-Phospho-D-glyceroyl phosphate + H+ + NADH  (cytosol)
   Genes: WP_004634496.1

5. Phosphoglycerate kinase, EC 2.7.2.3
   3-Phospho-D-glycerate + ATP ⇌ 3-Phospho-D-glyceroyl phosphate + ADP  (cytosol)
   Genes: WP_077862160.1

6. Malic enzyme (NAD), EC 1.1.1.39, 1.1.1.38
   L-Malate + NAD+ → CO2 + NADH + Pyruvate  (cytosol)
   Genes: WP_143333649.1

7. Malic enzyme (NADP), EC 1.1.1.40
   L-Malate + NADP+ → CO2 + NADPH + Pyruvate  (cytosol)
   Genes: WP_143333649.1

8. Ribulose 5-phosphate 3-epimerase, EC 5.1.3.1
   D-Ribulose 5-phosphate ⇌ D-Xylulose 5-phosphate  (cytosol)
   Genes: WP_143333289.1

Genes: WP_004634719.1, WP_004634742.1, WP_004634496.1, WP_143333649.1, WP_077862160.1, WP_143333289.1, WP_077863339.1, WP_143333117.1